Candidate Homo sapiens genes, from OCR of the figure and alias matching: SLC25A11, MAL, ACAN

Caption: How the malate aspartate shuttle isolates glutamate. The glutamate/α-ketoglutarate cycle in retina isolates the carbon atoms of glutamate from the oxidative pathway inside mitochondria. In this report we demonstrate the influence that cytosolic reducing power and Aralar/AGC1 activity have on this pathway. ASP, aspartate; OAA, oxaloacetate; MAL, malate; GLU, glutamate; AKG, α-ketoglutarate; OGC, oxoglutarate carrier, IPM, interphotoreceptor matrix.
Paper: Cytosolic reducing power preserves glutamate in retina. Jianhai Du, et al. Proc Natl Acad Sci U S A. 2013 Nov 12;110(46):18501-18506. PMC3831988, F1
Pathway figure: How the malate aspartate shuttle isolates glutamate
